MNXR119537: aszonalenin N-acetyltransferase

Reaction: acetyl-CoA + (2R,3S,11R)-aszonalenin = (2R,3S,11R)-acetylaszonalenin + CoA
Mass and charge balanced.
Compounds:
- acetyl-CoA (MNXM1104266; chebi:57288), C23H34N7O17P3S, charge -4, SMILES CC(=O)SCCNC(=O)CCNC(=O)[C@H](O)C(C)(C)COP(=O)([O-])OP(=O)([O-])OC[C@H]1O[C@@H](N2C=NC3=C2N=CN=C3N)[C@H](O)[C@@H]1OP(=O)([O-])[O-]
- (2R,3S,11R)-aszonalenin (MNXM148092; chebi:192681), C23H23N3O2, charge 0, SMILES C=CC(C)(C)[C@]12C[C@@H]3C([O-])=[NH+]C4=CC=CC=C4C(=O)N3[C@H]1NC1=CC=CC=C12
- (2R,3S,11R)-acetylaszonalenin (MNXM148856; chebi:192682), C25H25N3O3, charge 0, SMILES C=CC(C)(C)[C@]12C[C@@H]3C([O-])=[NH+]C4=CC=CC=C4C(=O)N3[C@H]1N(C(C)=O)C1=CC=CC=C12
- CoA (MNXM727276; chebi:57287), C21H32N7O16P3S, charge -4, SMILES CC(C)(COP(=O)([O-])OP(=O)([O-])OC[C@H]1O[C@@H](N2C=NC3=C2N=CN=C3N)[C@H](O)[C@@H]1OP(=O)([O-])[O-])[C@@H](O)C(=O)NCCC(=O)NCCS
EC numbers: 2.3.1

The same reaction in each source database:
- MetaCyc RXN-15669 (aszonalenin N-acetyltransferase): aszonalenin + acetyl-CoA => acetylaszonalenin + coenzyme A
- Rhea 73191: (2R,3S,11R)-aszonalenin + acetyl-CoA = (2R,3S,11R)-acetylaszonalenin + CoA
- ModelSEED rxn48509 (aszonalenin N-acetyltransferase): Acetyl-CoA + aszonalenin = CoA + LL-S490beta
